AK157302 (MGI:MGI:3574096)
GO-CAM causal activity model. Organism: Mus musculus.

Other statements:
- AK157302 (located in mitochondrion) [PMID 18614015]